Nicotinate riboside kinase

Organism: not recorded

Subunits
Muscle-specific beta 1 integrin-binding protein 2 (mibp2, UniProt Q7ZUR6)
Nicotinamide riboside kinase 1 (nmrk1, UniProt Q5BJ19)
Mibp protein (mibp, UniProt Q7ZW81)

Reactions catalysed
nicotinate β-D-ribonucleotide + Adenosine diphosphate <= Nicotinate D-ribonucleoside + Adenosine triphosphate